Curated chemical-gene interactions, Comparative Toxicogenomics Database
Organism: Danio rerio

Effects on cell and tissue processes:
- the compound results in increased chemosensory behavior (PMID 29499247)
- the compound results in increased positive regulation of locomotion involved in locomotory behavior (PMID 29499247)

Compound: naringenin (MeSH C005273)
